Pathway figure: Hypothesized model where cryptic collagen IV promotes cell migration and adhesion in myeloid leukemia
Paper: Cryptic collagen IV promotes cell migration and adhesion in myeloid leukemia. Amanda J Favreau, et al. Cancer Med. 2014 Apr;3(2):265-272. PMC3987076, F4
Candidate Homo sapiens genes, from OCR of the figure and alias matching: AKT1, DDR1, AKT3, AKT2

Caption: Hypothesized model where cryptic collagen IV promotes cell migration and adhesion in myeloid leukemia. (A) Hypothesized model for cryptic collagen IV activation of DDR1 and AKT-promoting cell migration and adhesion in myeloid leukemia illustrating proposed signaling pathway and mechanistic roles of myeloid leukemia cells upon interaction with either native or denatured collagen.
